A drug

[Properties]
- Formula: C22H24ClN3O
- Exact mass: 381.1608
- Mol weight: 381.90

[Efficacy]
- Antiallergic, Antiasthmatic, H1 receptor antagonist

[Targets]
- HRH1

[Pathways of the targets]
- Calcium signaling pathway (hsa04020)
- Neuroactive ligand-receptor interaction (hsa04080)

[Interactions]
- Drug interaction

[Class]
- Anti-allergic agent
- DG01557  Histamine receptor antagonist
- DG01482  Histamine receptor H1 antagonist

This drug is Azelastine (INN).
KEGG drug D07483
Also called: Optivar (TN)

[Classification]
- Anatomical Therapeutic Chemical (ATC) classification > R RESPIRATORY SYSTEM > R01 NASAL PREPARATIONS > R01A DECONGESTANTS AND OTHER NASAL PREPARATIONS FOR TOPICAL USE > R01AC Antiallergic agents, excl. corticosteroids > R01AC03 Azelastine
- Anatomical Therapeutic Chemical (ATC) classification > R RESPIRATORY SYSTEM > R06 ANTIHISTAMINES FOR SYSTEMIC USE > R06A ANTIHISTAMINES FOR SYSTEMIC USE > R06AX Other antihistamines for systemic use > R06AX19 Azelastine
- Anatomical Therapeutic Chemical (ATC) classification > S SENSORY ORGANS > S01 OPHTHALMOLOGICALS > S01G DECONGESTANTS AND ANTIALLERGICS > S01GX Other antiallergics > S01GX07 Azelastine
- Risk category of Japanese OTC drugs > Second-class OTC drugs > Inorganic and organic chemicals > Azelastine
- Drug groups > Anti-allergic agent > DG01557  Histamine receptor antagonist > DG01482  Histamine receptor H1 antagonist > DG01036  Azelastine
- Target-based classification of drugs > G Protein-coupled receptors > Rhodopsin family > Histamine > HRH1

[Comment]
- Same as: C07768
- ATC code: R01AC03 R06AX19 S01GX07
- Chemical structure group: DG01036
- Product (DG01036): D00659<JP/US>

[Cross-references]
- CAS: 58581-89-8
- PubChem: 51091808
- LigandBox: D07483
- NIKKAJI: J13.831B
